CAPE significantly inhibits OM-induced calcification and phenotypic transformation of AVICs via signaling pathways including AKT, ERK1/2, NFKB/NLRP3 inflammasome
Caffeic Acid Phenethyl Ester Ameliorates Calcification by Inhibiting Activation of the AKT/NF-κB/NLRP3 Inflammasome Pathway in Human Aortic Valve Interstitial Cells. Ming Liu, et al. Front Pharmacol. 2020;11:826. PMC7358518, F5

CAPE significantly inhibits OM-induced calcification and phenotypic transformation of AVICs via signaling pathways including AKT, ERK1/2, NF-κB/NLRP3 inflammasome.
